sigma factor AlgU sigma factor AlgT (algU, PA0762); also called algT

Organism: Pseudomonas aeruginosa PAO1
Location: Cytoplasmic
General function: negative regulation of bacterial-type flagellum-dependent cell motility, regulation of polysaccharide biosynthetic process, DNA-templated transcription, initiation, regulation of transcription, DNA-templated, positive regulation of response to oxidative stress, positive regulation of cell adhesion involved in single-species biofilm formation, positive regulation of single-species biofilm formation on inanimate substrate, cellular response to antibiotic, positive regulation of cellular response to heat, pathogenesis, cellular response to cell envelope stress, regulation of polysaccharide biosynthetic process
Specific function: DNA binding, sequence-specific DNA binding transcription factor activity, sigma factor activity

Gene Ontology
Component: cytosolic DNA-directed RNA polymerase complex
Function: DNA binding; sequence-specific DNA binding transcription factor activity; sigma factor activity
Process: negative regulation of bacterial-type flagellum-dependent cell motility; regulation of polysaccharide biosynthetic process; DNA-templated transcription, initiation; regulation of transcription, DNA-templated; positive regulation of response to oxidative stress; positive regulation of cell adhesion involved in single-species biofilm formation; positive regulation of single-species biofilm formation on inanimate substrate; cellular response to antibiotic; positive regulation of cellular response to heat; pathogenesis; cellular response to cell envelope stress; regulation of polysaccharide biosynthetic process